dstyk (ZFIN:ZDB-GENE-040826-2)
Organism: Danio rerio
Type: Gene Ontology causal activity model

Annotated activities:
- dstyk acts causally upstream of or within notochord cell vacuolation [mutant phenotype: PMID 31995030]